Organism: Saccharomyces cerevisiae S288C
Source: Saccharomyces Genome Database

Targets (350):
- RDN25-1, 25S ribosomal RNA: microarray RNA expression level
- SNR14 (snR14), ncRNA: chromatin immunoprecipitation-chip
- SNR55 (snR55), ncRNA: chromatin immunoprecipitation-chip
- SNR57 (snR57), ncRNA: chromatin immunoprecipitation-chip
- SNR61 (snR61), ncRNA: chromatin immunoprecipitation-chip
- SNR68 (snR68), ncRNA: chromatin immunoprecipitation-chip
- PMT2 (YAL023C), dolichyl-phosphate-mannose-protein mannosyltransferase PMT2: chromatin immunoprecipitation-chip
- CDC24 (YAL041W), Rho family guanine nucleotide exchange factor CDC24: chromatin immunoprecipitation-chip
- ERV46 (YAL042W), retrograde cargo receptor ERV46: chromatin immunoprecipitation-chip
- PTA1 (YAL043C), RNA-processing protein PTA1: chromatin immunoprecipitation-chip
- GCV3 (YAL044C), glycine decarboxylase subunit H: microarray RNA expression level
- FLC2 (YAL053W), flavin adenine dinucleotide transporter FLC2: chromatin immunoprecipitation-chip
- ACS1 (YAL054C), acetate--CoA ligase 1: chromatin immunoprecipitation-chip
- PEX22 (YAL055W), ubiquitin-protein transferase activating protein PEX22: microarray RNA expression level
- BDH1 (YAL060W), (R,R)-butanediol dehydrogenase: microarray RNA expression level
- YAR009C, truncated gag-pol fusion protein: microarray RNA expression level
- ECM15 (YBL001C), Ecm15p: microarray RNA expression level
- SLA1 (YBL007C), cytoskeletal protein-binding protein SLA1: chromatin immunoprecipitation-chip
- RRN6 (YBL014C), Rrn6p: microarray RNA expression level
- YBL028C, ribosome biogenesis protein: microarray RNA expression level
- MRPL16 (YBL038W), mitochondrial 54S ribosomal protein uL16m MRPL16: chromatin immunoprecipitation-chip
- URA7 (YBL039C), CTP synthase URA7: chromatin immunoprecipitation-chip
- PRE7 (YBL041W), proteasome core particle subunit beta 6: microarray RNA expression level
- NUP170 (YBL079W), Nup170p: chromatin immunoprecipitation-chip
- PET112 (YBL080C), glutamyl-tRNA(Gln) amidotransferase subunit PET112: chromatin immunoprecipitation-chip
- PKC1 (YBL105C), protein kinase C: microarray RNA expression level
- YBR012W-B, gag-pol fusion protein: microarray RNA expression level
- CDS1 (YBR029C), phosphatidate cytidylyltransferase: chromatin immunoprecipitation-chip
- RKM3 (YBR030W), protein-lysine N-methyltransferase: chromatin immunoprecipitation-chip
- TAT1 (YBR069C), amino acid transporter TAT1: microarray RNA expression level
- SLM4 (YBR077C), Slm4p: chromatin immunoprecipitation-chip
- ECM33 (YBR078W), Ecm33p: chromatin immunoprecipitation-chip
- SEC18 (YBR080C), AAA family ATPase SEC18: chromatin immunoprecipitation-chip
- PHO3 (YBR092C), acid phosphatase PHO3: microarray RNA expression level
- FES1 (YBR101C), Hsp70 nucleotide exchange factor FES1: chromatin immunoprecipitation-chip
- CMD1 (YBR109C), calmodulin: chromatin immunoprecipitation-chip
- ALG1 (YBR110W), chitobiosyldiphosphodolichol beta-1,4 mannosyltransferase: chromatin immunoprecipitation-chip
- OPY1 (YBR129C), Opy1p: chromatin immunoprecipitation-chip
- RPB5 (YBR154C), DNA-directed RNA polymerase core subunit RPB5: microarray RNA expression level
- CNS1 (YBR155W), HSP70/90 family co-chaperone CNS1: microarray RNA expression level
- AME1 (YBR211C), Ame1p: chromatin immunoprecipitation-chip
- NGR1 (YBR212W), Ngr1p: chromatin immunoprecipitation-chip
- AAG1 (YBR238C), TORC1-signaling effector AAG1: microarray RNA expression level
- SHM1 (YBR263W), glycine hydroxymethyltransferase SHM1: microarray RNA expression level
- SLM6 (YBR266C), Slm6p: microarray RNA expression level
- UBX7 (YBR273C), Ubx7p: microarray RNA expression level
- SSH1 (YBR283C), Ssh1p: chromatin immunoprecipitation-chip
- YBR284W, metallo-dependent hydrolase superfamily protein: chromatin immunoprecipitation-chip
- GBP2 (YCL011C), single-stranded telomeric DNA-binding/mRNA-binding protein: chromatin immunoprecipitation-chip
- RRP7 (YCL031C), Rrp7p: chromatin immunoprecipitation-chip
- GLK1 (YCL040W), glucokinase: microarray RNA expression level
- CHA1 (YCL064C), L-serine/L-threonine ammonia-lyase CHA1: microarray RNA expression level
- THR4 (YCR053W), threonine synthase THR4: chromatin immunoprecipitation-chip
- GPD1 (YDL022W), glycerol-3-phosphate dehydrogenase (NAD(+)) GPD1: microarray RNA expression level
- YDL023C: microarray RNA expression level
- GPR1 (YDL035C), Gpr1p: chromatin immunoprecipitation-chip
- BSC1 (YDL037C), Bsc1p: microarray RNA expression level
- PRM7 (YDL039C), pheromone-regulated protein PRM7: microarray RNA expression level
- NSE4 (YDL105W), Smc5-Smc6 complex subunit NSE4: chromatin immunoprecipitation-chip
- PHO2 (YDL106C), Pho2p: chromatin immunoprecipitation-chip
- NUP84 (YDL116W), Nup84p: chromatin immunoprecipitation-chip
- UBP1 (YDL122W), ubiquitin-specific protease UBP1: chromatin immunoprecipitation-chip
- STF1 (YDL130W-A), ATPase-binding protein: chromatin immunoprecipitation-chip
- COP1 (YDL145C), coatomer subunit alpha: chromatin immunoprecipitation-chip
- NUS1 (YDL193W), ditrans,polycis-polyprenyl diphosphate synthase: chromatin immunoprecipitation-chip
- SNQ2 (YDR011W), ATP-binding cassette transporter SNQ2: microarray RNA expression level
- REG1 (YDR028C), protein phosphatase regulator REG1: chromatin immunoprecipitation-chip
- YDR034C-A, uncharacterized protein: microarray RNA expression level
- YDR098C-B, gag-pol fusion protein: microarray RNA expression level
- HOM2 (YDR158W), aspartate-semialdehyde dehydrogenase: microarray RNA expression level
- CDC37 (YDR168W), Hsp90 co-chaperone CDC37: microarray RNA expression level
- MSS116 (YDR194C), ATP-dependent RNA helicase: chromatin immunoprecipitation-chip
- YDR194W-A, uncharacterized protein: chromatin immunoprecipitation-chip
- REF2 (YDR195W), RNA-processing protein REF2: chromatin immunoprecipitation-chip
- AHA1 (YDR214W), Aha1p: microarray RNA expression level
- RTN1 (YDR233C), Rtn1p: chromatin immunoprecipitation-chip
- LYS4 (YDR234W), homoaconitate hydratase LYS4: chromatin immunoprecipitation-chip
- MNN10 (YDR245W), alpha-1,6-mannosyltransferase: chromatin immunoprecipitation-chip
- YDR261C-D, gag-pol fusion protein: microarray RNA expression level
- GCN2 (YDR283C), serine/threonine-protein kinase GCN2: chromatin immunoprecipitation-chip
- HDA2 (YDR295C), Hda2p: chromatin immunoprecipitation-chip
- MHR1 (YDR296W), mitochondrial 54S ribosomal protein mL67 MHR1: chromatin immunoprecipitation-chip
- GIC2 (YDR309C), Gic2p: microarray RNA expression level
- SSF2 (YDR312W), rRNA-binding ribosome biosynthesis protein: chromatin immunoprecipitation-chip
- YDR316W-A, gag protein: microarray RNA expression level
- YSP2 (YDR326C), Ysp2p: chromatin immunoprecipitation-chip
- FCF1 (YDR339C), rRNA-processing protein FCF1: chromatin immunoprecipitation-chip
- SPC110 (YDR356W), Spc110p: microarray RNA expression level
- BCP1 (YDR361C), protein-transporting protein BCP1: chromatin immunoprecipitation-chip
- SEM1 (YDR363W-A), proteasome regulatory particle lid subunit SEM1: chromatin immunoprecipitation-chip
- YDR365W-B, gag-pol fusion protein: microarray RNA expression level
- MOR1 (YDR366C), Mor1p: microarray RNA expression level
- ATO3 (YDR384C), putative ammonium permease ATO3: chromatin immunoprecipitation-chip
- EFT2 (YDR385W), elongation factor 2: chromatin immunoprecipitation-chip
- RPB7 (YDR404C), DNA-directed RNA polymerase II subunit RPB7: chromatin immunoprecipitation-chip
- MRP20 (YDR405W), mitochondrial 54S ribosomal protein uL23m MRP20: chromatin immunoprecipitation-chip
- STE14 (YDR410C), protein-S-isoprenylcysteine carboxyl O-methyltransferase: microarray RNA expression level
- SIP1 (YDR422C), Sip1p: chromatin immunoprecipitation-chip
- YDR444W, putative hydrolase: microarray RNA expression level
- GUK1 (YDR454C), guanylate kinase: chromatin immunoprecipitation-chip
- NHX1 (YDR456W), bifunctional K:H/Na:H antiporter NHX1: chromatin immunoprecipitation-chip
- MFA1 (YDR461W), mating pheromone a: microarray RNA expression level
- RAD23 (YEL037C), Rad23p: chromatin immunoprecipitation-chip
- YEN1 (YER041W), crossover junction endodeoxyribonuclease: microarray RNA expression level
- MET6 (YER091C), 5-methyltetrahydropteroyltriglutamate-homocysteine S-methyltransferase: microarray RNA expression level
- YER137C-A, gag protein: microarray RNA expression level
- YER138C, gag-pol fusion protein: microarray RNA expression level
- YER138W-A, uncharacterized protein: microarray RNA expression level
- PDA1 (YER178W), pyruvate dehydrogenase (acetyl-transferring) subunit E1 alpha: microarray RNA expression level
- YFL002W-A, gag-pol fusion protein: microarray RNA expression level
- SMX2 (YFL017W-A), mRNA splicing protein SMX2: chromatin immunoprecipitation-chip
- LPD1 (YFL018C), dihydrolipoyl dehydrogenase: chromatin immunoprecipitation-chip
- STE2 (YFL026W), alpha-factor pheromone receptor STE2: microarray RNA expression level
- RGD2 (YFL047W), GTPase-activating protein RGD2: chromatin immunoprecipitation-chip
- EMP47 (YFL048C), Emp47p: chromatin immunoprecipitation-chip
- DUG1 (YFR044C), metallodipeptidase: microarray RNA expression level
- LEU1 (YGL009C), 3-isopropylmalate dehydratase LEU1: microarray RNA expression level
- ERG4 (YGL012W), delta(24(24(1)))-sterol reductase: microarray RNA expression level
- AGA2 (YGL032C), Aga2p: microarray RNA expression level
- MLC1 (YGL106W), Mlc1p: chromatin immunoprecipitation-chip
- RMD9 (YGL107C), Rmd9p: chromatin immunoprecipitation-chip
- IME4 (YGL192W), mRNA (N6-adenosine)-methyltransferase: chromatin immunoprecipitation-chip
- HOS2 (YGL194C), histone deacetylase HOS2: chromatin immunoprecipitation-chip
- GCN1 (YGL195W), Gcn1p: chromatin immunoprecipitation-chip
- EDC1 (YGL222C), Edc1p: chromatin immunoprecipitation-chip
- VRG4 (YGL225W), GDP-mannose transporter: microarray RNA expression level
- YGR027W-B, gag-pol fusion protein: microarray RNA expression level
- YGR038C-B, gag-pol fusion protein: microarray RNA expression level
- MUP1 (YGR055W), Mup1p: microarray RNA expression level
- RSC1 (YGR056W), RSC subunit protein RSC1: chromatin immunoprecipitation-chip
- SPR3 (YGR059W), septin SPR3: chromatin immunoprecipitation-chip
- UTP8 (YGR128C), Utp8p: chromatin immunoprecipitation-chip
- SYF2 (YGR129W), Syf2p: chromatin immunoprecipitation-chip
- YGR151C: microarray RNA expression level
- YGR161C-D, gag-pol fusion protein: microarray RNA expression level
- YGR161W-B, gag-pol fusion protein: microarray RNA expression level
- PUS6 (YGR169C), pseudouridine synthase PUS6: microarray RNA expression level
- TYS1 (YGR185C), tyrosine--tRNA ligase TYS1: chromatin immunoprecipitation-chip
- TFG1 (YGR186W), transcription factor IIF subunit TFG1: chromatin immunoprecipitation-chip
- PHB2 (YGR231C), prohibitin subunit PHB2: chromatin immunoprecipitation-chip
- NAS6 (YGR232W), Nas6p: chromatin immunoprecipitation-chip
- YHB1 (YGR234W), flavohemoglobin: microarray RNA expression level
- MIC26 (YGR235C), Mic26p: microarray RNA expression level
- PUP2 (YGR253C), proteasome core particle subunit alpha 5: chromatin immunoprecipitation-chip
- ENO1 (YGR254W), phosphopyruvate hydratase ENO1: chromatin immunoprecipitation-chip
- YGR259C: microarray RNA expression level
- HUA1 (YGR268C), Hua1p: chromatin immunoprecipitation-chip
- YTA7 (YGR270W), chromatin segregase YTA7: chromatin immunoprecipitation-chip
- BGL2 (YGR282C), glucan 1,3-beta-glucosidase: microarray RNA expression level
- AIM17 (YHL021C), Aim17p: microarray RNA expression level
- WSC4 (YHL028W), Wsc4p: chromatin immunoprecipitation-chip
- OCA5 (YHL029C), Oca5p: chromatin immunoprecipitation-chip
- ARG4 (YHR018C), argininosuccinate lyase ARG4: microarray RNA expression level
- SSZ1 (YHR064C), ribosome-associated complex protein SSZ1: chromatin immunoprecipitation-chip
- QNS1 (YHR074W), glutamine-dependent NAD(+) synthetase: microarray RNA expression level
- NMD2 (YHR077C), Nmd2p: chromatin immunoprecipitation-chip
- YHR078W, uncharacterized protein: chromatin immunoprecipitation-chip
- NAM8 (YHR086W), Nam8p: microarray RNA expression level
- YNG2 (YHR090C), histone acetyltransferase YNG2: chromatin immunoprecipitation-chip
- DMA1 (YHR115C), ubiquitin-conjugating protein DMA1: chromatin immunoprecipitation-chip
- COX23 (YHR116W), Cox23p: chromatin immunoprecipitation-chip
- YAP1801 (YHR161C), Yap1801p: chromatin immunoprecipitation-chip
- MPC2 (YHR162W), mitochondrial pyruvate carrier: chromatin immunoprecipitation-chip
- OYE2 (YHR179W), NADPH dehydrogenase: microarray RNA expression level
- AIM46 (YHR199C), Aim46p: chromatin immunoprecipitation-chip
- RPN10 (YHR200W), proteasome regulatory particle base subunit RPN10: chromatin immunoprecipitation-chip
- PHO12 (YHR215W), acid phosphatase PHO12: microarray RNA expression level
- BAR1 (YIL015W), aspartyl protease BAR1: microarray RNA expression level
- RPL2B (YIL018W), 60S ribosomal protein uL2 RPL2B: microarray RNA expression level
- ULP2 (YIL031W), SUMO protease ULP2: chromatin immunoprecipitation-chip
- BCY1 (YIL033C), cAMP-dependent protein kinase regulatory subunit BCY1: chromatin immunoprecipitation-chip
- NEO1 (YIL048W), aminophospholipid-translocating P4-type ATPase NEO1: chromatin immunoprecipitation-chip
- MMF1 (YIL051C), isoleucine biosynthesis protein MMF1: microarray RNA expression level
- YIL060W, uncharacterized protein: microarray RNA expression level
- HIS5 (YIL116W), histidinol-phosphate transaminase: microarray RNA expression level
- YIL134C-A, uncharacterized protein: chromatin immunoprecipitation-chip
- FLX1 (YIL134W), flavin adenine dinucleotide transporter FLX1: chromatin immunoprecipitation-chip
- VHS2 (YIL135C), Vhs2p: chromatin immunoprecipitation-chip
- SLN1 (YIL147C), histidine kinase: microarray RNA expression level
- SUC2 (YIL162W), beta-fructofuranosidase SUC2: microarray RNA expression level
- DSN1 (YIR010W), MIND complex subunit DSN1: chromatin immunoprecipitation-chip
- DAL81 (YIR023W), Dal81p: chromatin immunoprecipitation-chip
- OST1 (YJL002C), dolichyl-diphosphooligosaccharide--protein glycotransferase subunit OST1: microarray RNA expression level
- RNR2 (YJL026W), ribonucleotide-diphosphate reductase subunit RNR2: microarray RNA expression level
- TDH1 (YJL052W), glyceraldehyde-3-phosphate dehydrogenase (phosphorylating) TDH1: microarray RNA expression level
- LAS21 (YJL062W), mannose-ethanolamine phosphotransferase LAS21: chromatin immunoprecipitation-chip
- COA3 (YJL062W-A), Coa3p: chromatin immunoprecipitation-chip
- MRPL8 (YJL063C), mitochondrial 54S ribosomal protein bL17m MRPL8: chromatin immunoprecipitation-chip
- CCT7 (YJL111W), chaperonin-containing T-complex subunit CCT7: chromatin immunoprecipitation-chip
- KRE9 (YJL174W), Kre9p: chromatin immunoprecipitation-chip
- SWI3 (YJL176C), Swi3p: chromatin immunoprecipitation-chip
- MNN11 (YJL183W), alpha-1,6-mannosyltransferase: chromatin immunoprecipitation-chip
- ELO1 (YJL196C), fatty acid elongase ELO1: microarray RNA expression level
- YJR027W, gag-pol fusion protein: microarray RNA expression level
- YJR029W, gag-pol fusion protein: microarray RNA expression level
- NTA1 (YJR062C), amidase: chromatin immunoprecipitation-chip
- RPA12 (YJR063W), DNA-directed RNA polymerase I core subunit RPA12: chromatin immunoprecipitation-chip
- LIA1 (YJR070C), deoxyhypusine monooxygenase: microarray RNA expression level
- MIR1 (YJR077C), Mir1p: microarray RNA expression level
- FIP1 (YJR093C), cleavage polyadenylation factor subunit FIP1: chromatin immunoprecipitation-chip
- SOD1 (YJR104C), superoxide dismutase SOD1: microarray RNA expression level
- TDA4 (YJR116W), Tda4p: chromatin immunoprecipitation-chip
- MET5 (YJR137C), sulfite reductase (NADPH) subunit beta: chromatin immunoprecipitation-chip
- IML1 (YJR138W), GTPase-activating protein IML1: chromatin immunoprecipitation-chip
- LAC1 (YKL008C), sphingosine N-acyltransferase LAC1: microarray RNA expression level
- URB1 (YKL014C), Urb1p: chromatin immunoprecipitation-chip
- PUT3 (YKL015W), Put3p: chromatin immunoprecipitation-chip
- ATP7 (YKL016C), F1F0 ATP synthase subunit d: chromatin immunoprecipitation-chip
- TFA1 (YKL028W), transcription factor TFIIE subunit TFA1: chromatin immunoprecipitation-chip
- MAE1 (YKL029C), malate dehydrogenase (oxaloacetate-decarboxylating): chromatin immunoprecipitation-chip
- YKL030W: microarray RNA expression level
- UGP1 (YKL035W), UTP glucose-1-phosphate uridylyltransferase: microarray RNA expression level
- FBA1 (YKL060C), fructose-bisphosphate aldolase FBA1: chromatin immunoprecipitation-chip
- DHR2 (YKL078W), RNA helicase: chromatin immunoprecipitation-chip
- CWP1 (YKL096W), Cwp1p: microarray RNA expression level
- APL2 (YKL135C), Apl2p: chromatin immunoprecipitation-chip
- LTV1 (YKL143W), ribosome biogenesis protein LTV1: chromatin immunoprecipitation-chip
- RPC25 (YKL144C), DNA-directed RNA polymerase III subunit RPC25: chromatin immunoprecipitation-chip
- PIR3 (YKL163W), beta-1,3-glucan linked protein: microarray RNA expression level
- EBP2 (YKL172W), Ebp2p: chromatin immunoprecipitation-chip
- CNB1 (YKL190W), calcineurin regulatory subunit B: chromatin immunoprecipitation-chip
- MIA40 (YKL195W), Mia40p: chromatin immunoprecipitation-chip
- YKT6 (YKL196C), palmitoyltransferase YKT6: chromatin immunoprecipitation-chip
- SET3 (YKR029C), histone-binding protein SET3: chromatin immunoprecipitation-chip
- GMH1 (YKR030W), Gmh1p: chromatin immunoprecipitation-chip
- PAM17 (YKR065C), Pam17p: microarray RNA expression level
- PTR2 (YKR093W), Ptr2p: microarray RNA expression level
- ESL2 (YKR096W), Esl2p: microarray RNA expression level
- UBR2 (YLR024C), putative ubiquitin-protein ligase UBR2: chromatin immunoprecipitation-chip
- SNF7 (YLR025W), ESCRT-III subunit protein SNF7: chromatin immunoprecipitation-chip
- YLR035C-A, gag-pol fusion protein: microarray RNA expression level
- SHM2 (YLR058C), glycine hydroxymethyltransferase SHM2: microarray RNA expression level
- IOC2 (YLR095C), Ioc2p: chromatin immunoprecipitation-chip
- KIN2 (YLR096W), serine/threonine protein kinase KIN2: chromatin immunoprecipitation-chip
- YLR157C-B, gag-pol fusion protein: microarray RNA expression level
- YLR162W, uncharacterized protein: microarray RNA expression level
- RRT15 (YLR162W-A), Rrt15p: microarray RNA expression level
- UTP13 (YLR222C), U3 snoRNA-associated protein UTP13: chromatin immunoprecipitation-chip
- YLR227W-B, gag-pol fusion protein: microarray RNA expression level
- HSP60 (YLR259C), chaperone ATPase HSP60: microarray RNA expression level
- GSP1 (YLR293C), Ran GTPase GSP1: chromatin immunoprecipitation-chip
- YLR317W: microarray RNA expression level
- CHS5 (YLR330W), Chs5p: chromatin immunoprecipitation-chip
- RPP0 (YLR340W), 60S ribosomal protein uL10 RPP0: microarray RNA expression level
- FKS1 (YLR342W), 1,3-beta-D-glucan synthase: microarray RNA expression level
- DIC1 (YLR348C), Dic1p: microarray RNA expression level
- YLR349W: microarray RNA expression level
- ILV5 (YLR355C), ketol-acid reductoisomerase: microarray RNA expression level
- CCW14 (YLR390W-A), Ccw14p: microarray RNA expression level
- VPS33 (YLR396C), tethering complex ATP-binding subunit VPS33: chromatin immunoprecipitation-chip
- SST2 (YLR452C), GTPase-activating protein SST2: microarray RNA expression level
- YAP1 (YML007W), DNA-binding transcription factor YAP1: microarray RNA expression level
- YML039W, gag-pol fusion protein: microarray RNA expression level
- YML040W, gag protein: microarray RNA expression level
- YML045W, gag-pol fusion protein: microarray RNA expression level
- YML045W-A, gag protein: microarray RNA expression level
- ATP18 (YML081C-A), F1F0 ATP synthase subunit i: chromatin immunoprecipitation-chip
- TDA9 (YML081W), Tda9p: chromatin immunoprecipitation-chip
- PML39 (YML107C), Pml39p: microarray RNA expression level
- TAF4 (YMR005W), Taf4p: chromatin immunoprecipitation-chip
- ARP9 (YMR033W), Arp9p: chromatin immunoprecipitation-chip
- YMR045C, gag-pol fusion protein: microarray RNA expression level
- YMR046W-A: microarray RNA expression level
- YMR050C, gag-pol fusion protein: microarray RNA expression level
- YMR051C, gag protein: microarray RNA expression level
- SAM37 (YMR060C), SAM complex subunit SAM37: chromatin immunoprecipitation-chip
- RNA14 (YMR061W), cleavage polyadenylation factor subunit RNA14: chromatin immunoprecipitation-chip
- YMR085W, uncharacterized protein: microarray RNA expression level
- AIP1 (YMR092C), Aip1p: chromatin immunoprecipitation-chip
- UTP15 (YMR093W), snoRNA-binding rRNA-processing protein UTP15: chromatin immunoprecipitation-chip
- ADE17 (YMR120C), bifunctional phosphoribosylaminoimidazolecarboxamide formyltransferase/IMP cyclohydrolase ADE17: microarray RNA expression level
- POM152 (YMR129W), Pom152p: chromatin immunoprecipitation-chip
- VTI1 (YMR197C), v-SNARE protein VTI1: chromatin immunoprecipitation-chip
- CIK1 (YMR198W), Cik1p: chromatin immunoprecipitation-chip
- ROT1 (YMR200W), Rot1p: chromatin immunoprecipitation-chip
- TIF11 (YMR260C), translation initiation complex factor eIF1A: chromatin immunoprecipitation-chip
- LCB1 (YMR296C), serine C-palmitoyltransferase LCB1: chromatin immunoprecipitation-chip
- PRC1 (YMR297W), carboxypeptidase C PRC1: chromatin immunoprecipitation-chip
- NCE103 (YNL036W), carbonate dehydratase NCE103: chromatin immunoprecipitation-chip
- IDH1 (YNL037C), isocitrate dehydrogenase (NAD(+)) IDH1: chromatin immunoprecipitation-chip
- YNL054W-B, gag-pol fusion protein: microarray RNA expression level
- POR1 (YNL055C), porin POR1: microarray RNA expression level
- RNH201 (YNL072W), ribonuclease H2 catalytic subunit RNH201: microarray RNA expression level
- MKT1 (YNL085W), Mkt1p: chromatin immunoprecipitation-chip
- NPR1 (YNL183C), serine/threonine protein kinase NPR1: chromatin immunoprecipitation-chip
- SRP1 (YNL189W), karyopherin alpha: chromatin immunoprecipitation-chip
- VID27 (YNL212W), Vid27p: chromatin immunoprecipitation-chip
- RRG9 (YNL213C), mitochondrial ribosome assembly protein RRG9: chromatin immunoprecipitation-chip
- SLA2 (YNL243W), Sla2p: chromatin immunoprecipitation-chip
- SUI1 (YNL244C), translation initiation factor eIF1: chromatin immunoprecipitation-chip
- GIS2 (YNL255C), mRNA-binding translational activator GIS2: chromatin immunoprecipitation-chip
- PIK1 (YNL267W), 1-phosphatidylinositol 4-kinase: chromatin immunoprecipitation-chip
- YNL284C-B, gag-pol fusion protein: microarray RNA expression level
- SEC21 (YNL287W), coatomer subunit gamma: chromatin immunoprecipitation-chip
- MRPS18 (YNL306W), mitochondrial 37S ribosomal protein uS11m MRPS18: chromatin immunoprecipitation-chip
- MCK1 (YNL307C), serine/threonine/tyrosine protein kinase MCK1: chromatin immunoprecipitation-chip
- RFA2 (YNL312W), Rfa2p: chromatin immunoprecipitation-chip
- EMW1 (YNL313C), tetratricopeptide repeat-containing protein EMW1: chromatin immunoprecipitation-chip
- VNX1 (YNL321W), calcium/hydrogen antiporter: chromatin immunoprecipitation-chip
- KRE1 (YNL322C), Kre1p: chromatin immunoprecipitation-chip; microarray RNA expression level
- YRF1-6 (YNL339C), Y' element ATP-dependent helicase protein 1 copy 6: microarray RNA expression level
- MRPS12 (YNR036C), mitochondrial 37S ribosomal protein uS12m MRPS12: chromatin immunoprecipitation-chip
- RSM19 (YNR037C), mitochondrial 37S ribosomal protein uS19m RSM19: chromatin immunoprecipitation-chip
- DBP6 (YNR038W), putative ATP-dependent RNA helicase DBP6: chromatin immunoprecipitation-chip
- AGA1 (YNR044W), Aga1p: microarray RNA expression level
- NOG2 (YNR053C), putative GTPase NOG2: microarray RNA expression level
- YOL036W, uncharacterized protein: chromatin immunoprecipitation-chip
- RPP2A (YOL039W), ribosomal protein P2 RPP2A: microarray RNA expression level
- HST1 (YOL068C), histone deacetylase HST1: chromatin immunoprecipitation-chip
- MDM20 (YOL076W), Mdm20p: chromatin immunoprecipitation-chip
- BRX1 (YOL077C), ribosome biogenesis protein BRX1: chromatin immunoprecipitation-chip
- ADH1 (YOL086C), alcohol dehydrogenase ADH1: microarray RNA expression level
- YOL103W-A, gag protein: microarray RNA expression level
- YOL103W-B, gag-pol fusion protein: microarray RNA expression level
- NDJ1 (YOL104C), Ndj1p: microarray RNA expression level
- MSN1 (YOL116W), Msn1p: chromatin immunoprecipitation-chip
- MDH2 (YOL126C), malate dehydrogenase MDH2: microarray RNA expression level
- HPF1 (YOL155C), mannoprotein: microarray RNA expression level
- TOM6 (YOR045W), Tom6p: chromatin immunoprecipitation-chip
- NOB1 (YOR056C), rRNA-binding endoribonuclease: chromatin immunoprecipitation-chip
- SGT1 (YOR057W), co-chaperone SGT1: chromatin immunoprecipitation-chip
- RPO31 (YOR116C), DNA-directed RNA polymerase III core subunit RPO31: chromatin immunoprecipitation-chip
- RPT5 (YOR117W), proteasome regulatory particle base subunit RPT5: chromatin immunoprecipitation-chip
- YOR192C-B, gag-pol fusion protein: microarray RNA expression level
- TOA1 (YOR194C), transcription initiation factor IIA large subunit: microarray RNA expression level
- GEP3 (YOR205C), Gep3p: chromatin immunoprecipitation-chip
- NOC2 (YOR206W), mRNA-binding ribosome synthesis protein NOC2: chromatin immunoprecipitation-chip
- WTM1 (YOR230W), transcriptional modulator: microarray RNA expression level
- RPN8 (YOR261C), proteasome regulatory particle lid subunit RPN8: chromatin immunoprecipitation-chip
- GPN2 (YOR262W), GTPase GPN2: chromatin immunoprecipitation-chip
- NOP58 (YOR310C), RNA-processing protein NOP58: chromatin immunoprecipitation-chip
- RRP12 (YPL012W), mRNA-binding protein RRP12: chromatin immunoprecipitation-chip
- MRPS16 (YPL013C), mitochondrial 37S ribosomal protein bS16m MRPS16: chromatin immunoprecipitation-chip
- YDC1 (YPL087W), alkaline dihydroceramidase: microarray RNA expression level
- PET20 (YPL159C), Pet20p: chromatin immunoprecipitation-chip
- IQG1 (YPL242C), Iqg1p: chromatin immunoprecipitation-chip
- YPL257W-A, gag protein: microarray RNA expression level
- YPL257W-B, gag-pol fusion protein: microarray RNA expression level
- DSS4 (YPR017C), guanine nucleotide exchange factor DSS4: chromatin immunoprecipitation-chip
- RLF2 (YPR018W), Rlf2p: chromatin immunoprecipitation-chip
- YOP1 (YPR028W), Yop1p: microarray RNA expression level
- VMA13 (YPR036W), H(+)-transporting V1 sector ATPase subunit H: microarray RNA expression level
- FHL1 (YPR104C), Fhl1p: chromatin immunoprecipitation-chip
- ANT1 (YPR128C), Ant1p: chromatin immunoprecipitation-chip
- SCD6 (YPR129W), Scd6p: chromatin immunoprecipitation-chip
- YPR136C: microarray RNA expression level
- YPR158W-A, gag protein: microarray RNA expression level
- YPR158W-B, gag-pol fusion protein: microarray RNA expression level
- BET2 (YPR176C), Rab geranylgeranyltransferase BET2: chromatin immunoprecipitation-chip
- PRP4 (YPR178W), U4/U6-U5 snRNP complex subunit PRP4: chromatin immunoprecipitation-chip

Regulator: ABF1
Regulator gene: YKL112W, DNA-binding protein ABF1
